URI1
Organism: Homo sapiens
Identifier: O94763
Protein name: Unconventional prefoldin RPB5 interactor 1

Regulation collected from pathway and interaction resources:
- RPS6KB1 (Ribosomal protein S6 kinase beta-1) inhibits URI1 [PhosphoSite, REACH, SIGNOR, Sparser, dbPTM, iPTMnet; PMID 21397856, 27505673, 17936702]
- MAP3K3 (Mitogen-activated protein kinase kinase kinase 3) acts on URI1 [PhosphoPoint, SPIKE; PMID 14743216, 17145710]
- Signalling regulators without a cited paper, each activates URI1: CLK2, CSNK2A1, NEK3, PIM2, TNNI3K [PhosphoNetworks, Wang]; CSNK1E, NPR2, SCYL2 [Wang]; LPAR6 [KEGG]; PRKACA [PhosphoNetworks, PhosphoSite, Wang]
- Phosphorylation at Ser372 by RPS6KB1 [PhosphoSite, REACH, SIGNOR, Sparser, dbPTM; PMID 17936702, 21397856]; PRKACA [PhosphoSite]
- Binding partners, no direction known: DMAP1 [HPRD, Lit-BM-17; PMID 15367675]; GTF2F2 [HINT, HPRD, IntAct; PMID 12737519, 20195357]; PFDN2 [HINT, IntAct; PMID 15923622, 33961781, 25036637]; POLR2E [HINT, HPRD, IntAct; PMID 12737519, 14615539, 15923622, 33961781, 35271311, 16055720]; PPP1CC [BioGRID, HINT, IntAct; PMID 21397856, 24366813, 26496610, 27505673, 28330616, 33961781]; PTGES3 [HINT, IntAct; PMID 33961781, 35271311, 25036637]; RPAP3 [HINT, IntAct, Lit-BM-17; PMID 33961781, 25036637, 17643375, 19450687]; STAP1 [HINT, HPRD; PMID 14615539, 15923622]

Intercellular roles and location: intracellular